RHEA:18985: isochorismate synthase

Enzyme classification: EC 5.4.4.2, isochorismate synthase
Equation: chorismate = isochorismate
Left side:
- chorismate [chorismate(2−)]: CHEBI:29748; formula C10H8O6, charge -2; SMILES C=C(O[C@@H]1C=C(C(=O)[O-])C=C[C@H]1O)C(=O)[O-]
Right side:
- isochorismate [isochorismate(2−)]: CHEBI:29780; formula C10H8O6, charge -2; SMILES C=C(O[C@H]1C=CC=C(C(=O)[O-])[C@@H]1O)C(=O)[O-]
Reaction SMILES (left to right): C=C(O[C@@H]1C=C(C(=O)[O-])C=C[C@H]1O)C(=O)[O-]>>C=C(O[C@H]1C=CC=C(C(=O)[O-])[C@@H]1O)C(=O)[O-]
Status: approved, chemically balanced.
Gene Ontology function: GO:0008909 isochorismate synthase activity
Cross-references: M-CSA M0325; EcoCyc ISOCHORSYN-RXN; MetaCyc ISOCHORSYN-RXN; KEGG R01717

Enzymes curated in Swiss-Prot (19 proteins, 14 organisms):
- Arabidopsis thaliana (Mouse-ear cress): ICS2, Isochorismate synthase 2, chloroplastic (Q9M9V6; curator inference; PMID:18451262); ICS1, Isochorismate synthase 1, chloroplastic (Q9S7H8; experimental; PMID:11734859, PMID:17190832)
- Catharanthus roseus (Madagascar periwinkle) (Vinca rosea): Isochorismate synthase, chloroplastic (Q9ZPC0; experimental; PMID:9952467)
- Escherichia coli (strain K12): entC, Isochorismate synthase EntC (P0AEJ2; experimental; PMID:17243787, PMID:20079748, PMID:2139795); menF, Isochorismate synthase MenF (P38051; experimental; PMID:17240978, PMID:8764478, PMID:9150206, PMID:9795253)
- Mycobacterium tuberculosis (strain ATCC 25618 / H37Rv): menF, Putative isochorismate synthase MenF (P9WFW9; by similarity); mbtI, Salicylate synthase (P9WFX1; experimental; PMID:16923875, PMID:17240979, PMID:20512795)
- Aeromonas hydrophila: amoA, Putative isochorismate synthase (P23300)
- Bacillus subtilis (strain 168): menF, Isochorismate synthase MenF (P23973; by sequence model); dhbC, Isochorismate synthase DhbC (P45744)
- Escherichia coli O157:H7: entC, Isochorismate synthase EntC (P0AEJ3; by similarity)
- Haemophilus influenzae (strain ATCC 51907 / DSM 11121 / KW20 / Rd): menF, Isochorismate synthase MenF (P44613; by sequence model)
- Mycobacterium bovis (strain ATCC BAA-935 / AF2122/97): mbtI, Salicylate synthase (Q7TYQ1; by similarity)
- Mycobacterium tuberculosis (strain CDC 1551 / Oshkosh): menF, Putative isochorismate synthase MenF (P9WFW8; by similarity); mbtI, Salicylate synthase (P9WFX0; by similarity)
- Mycolicibacterium paratuberculosis (strain ATCC BAA-968 / K-10) (Mycobacterium paratuberculosis): mbtI, Salicylate synthase (Q73XV3; by similarity)
- Pasteurella multocida (strain Pm70): menF, Isochorismate synthase MenF (Q9CPI5; by sequence model)
- Pseudomonas aeruginosa (strain ATCC 15692 / DSM 22644 / CIP 104116 / JCM 14847 / LMG 12228 / 1C / PRS 101 / PAO1): pchA, Salicylate biosynthesis isochorismate synthase (Q51508)
- Vibrio cholerae serotype O1 (strain ATCC 39315 / El Tor Inaba N16961): vibC, Vibriobactin-specific isochorismate synthase (O07898)

Literature: PMID:17190832, PMID:17240979
